C17orf79: innate immunity interactions
Curated in InnateDB. Organism: Homo sapiens.

- YWHAE interacts with C17orf79 (physical association). anti tag coimmunoprecipitation, epithelial cell, embryonic kidney cell line, PMID 20462248